Biosynthesis of legonoxamine A, desferrioxamine B, legonoxamine B in Streptomyces sp.

Organism: Streptomyces sp. (NCBI taxon 1931)
Biosynthetic class: other
Locus: MN509302.1, positions 1-7452
Annotation: completeness unknown, quality questionable.

Compounds
- legonoxamine A: SMILES NCCCCCN(O)C(=O)CCC(=O)NCCCCCN(O)C(=O)CCC(=O)NCCCCCN(O)C(=O)CC1=CC=CC=C1; database ids npatlas:NPA025612, pubchem:146682101
- desferrioxamine B: SMILES CC(=O)N(CCCCCNC(=O)CCC(=O)N(CCCCCNC(=O)CCC(=O)N(CCCCCN)O)O)O; database ids npatlas:NPA009012
- legonoxamine B: SMILES O=C(O)CCC(=O)NCCCCCN(O)C(=O)CC1=CC=CC=C1; database ids npatlas:NPA025613

Genes, in cluster order
- lgoE (QKS42875.1): ABC transporter substrate-binding protein. predicted role: transport
- lgoF (QKS42876.1): siderophore interacting protein. predicted role: other
- lgoA (QKS42877.1): PLP dependent decarboxylase. predicted role: biosynthetic, additional
- lgoB (QKS42878.1): FAD dependent amine monooxygenase. predicted role: biosynthetic, additional
- lgoC (QKS42879.1): acyl transferase. predicted role: biosynthetic, additional
- lgoD (QKS42880.1): LucA/LucC family siderophore biosynthesis protein. predicted role: biosynthetic; domains IucA_IucC

References: doi:10.1016/j.tetlet.2018.11.063